Reaction: Glycerate 3-phosphate + ATP <-> Glycerate 1,3-bisphosphate + ADP (SABIO-RK) (part 2 of 3)

Saccharomyces cerevisiae: phosphoglycerate kinase (EC 2.7.2.3), PGK1 (P00560). Source: Probing the role of arginines and histidines in the catalytic function and activation of yeast 3-phosphoglycerate kinase by site-directed mutagenesis (PMID 2191956).
  - ATP + Glycerate 3-phosphate => Glycerate 1,3-bisphosphate + ADP; rate law Michaelis-Menten; pH 7.5, 25 °C; concentration(ATP) 3.3e-05 to 0.0033 M, concentration(Sodium sulfate) 0.05 M, Km(ATP) 0.00033 M, concentration(unknown compound) 2e-05 to 0.0002 mg/ml, concentration(Glycerate 3-phosphate) 0.0041 M
  - ATP + Glycerate 3-phosphate => Glycerate 1,3-bisphosphate + ADP; Km(ATP) 0.00077 M, concentration(Sodium sulfate) 0.05 M, concentration(ATP) 7.7e-05 to 0.0077 M, concentration(Glycerate 3-phosphate) 0.0785 M, concentration(Enzyme) 2e-05 to 0.0002 mg/ml
  - ATP + Glycerate 3-phosphate => ADP + Glycerate 1,3-bisphosphate; concentration(Enzyme) 2e-05 to 0.0002 mg/ml, Km(Glycerate 3-phosphate) 0.00844 M, concentration(ATP) 0.0134 M, concentration(Sodium sulfate) 0.05 M, concentration(Glycerate 3-phosphate) 0.000844 to 0.0844 M
  - ATP + Glycerate 3-phosphate => Glycerate 1,3-bisphosphate + ADP; concentration(ATP) 0.005 M, concentration(Enzyme) 2e-05 to 0.0002 mg/ml, concentration(Glycerate 3-phosphate) 0.000432 to 0.0432 M, concentration(Sodium sulfate) 0.05 M, Km(Glycerate 3-phosphate) 0.00432 M
  - ATP + Glycerate 3-phosphate => ADP + Glycerate 1,3-bisphosphate; concentration(Enzyme) 2e-05 to 0.0002 mg/ml, concentration(Glycerate 3-phosphate) 5.4e-05 to 0.0054 M, concentration(ATP) 0.0035 M, Km(Glycerate 3-phosphate) 0.00054 M, concentration(Sodium sulfate) 0.05 M
  - Glycerate 3-phosphate + ATP => Glycerate 1,3-bisphosphate + ADP; rate law Michaelis-Menten; pH 7.5, 25 °C; concentration(Sodium sulfate) 0.05 M, concentration(Glycerate 3-phosphate) 4.1e-05 to 0.0041 M, concentration(unknown compound) 2e-05 to 0.0002 mg/ml, Km(Glycerate 3-phosphate) 0.00041 M, concentration(ATP) 0.0033 M
  - ATP + Glycerate 3-phosphate => ADP + Glycerate 1,3-bisphosphate; Km(ATP) 0.00018 M, concentration(Enzyme) 2e-05 to 0.0002 mg/ml, concentration(ATP) 3.5e-05 to 0.035 M, concentration(Glycerate 3-phosphate) 0.0023 M
  - Glycerate 3-phosphate + ATP => ADP + Glycerate 1,3-bisphosphate; concentration(Enzyme) 2e-05 to 0.0002 mg/ml, concentration(Glycerate 3-phosphate) 0.027 M, concentration(ATP) 7.7e-05 to 0.077 M, Km(ATP) 0.00093 M
  - Glycerate 3-phosphate + ATP => ADP + Glycerate 1,3-bisphosphate; concentration(ATP) 0.000134 to 0.134 M, Km(ATP) 0.00103 M, concentration(Enzyme) 2e-05 to 0.0002 mg/ml, concentration(Glycerate 3-phosphate) 0.0656 M
  - ATP + Glycerate 3-phosphate => ADP + Glycerate 1,3-bisphosphate; concentration(Enzyme) 2e-05 to 0.0002 mg/ml, concentration(ATP) 0.0103 M, concentration(Glycerate 3-phosphate) 0.000844 to 0.844 M, Km(Glycerate 3-phosphate) 0.00656 M
  - Glycerate 3-phosphate + ATP => Glycerate 1,3-bisphosphate + ADP; concentration(ATP) 0.0018 M, concentration(Glycerate 3-phosphate) 5.4e-05 to 0.054 M, concentration(Enzyme) 2e-05 to 0.0002 mg/ml, Km(Glycerate 3-phosphate) 0.00023 M
Saccharomyces cerevisiae: phosphoglycerate kinase (EC 2.7.2.3), PGK1 (P00560). Source: Site-directed mutagenesis of yeast phosphoglycerate kinase. The 'basic-patch' residue arginine 168 (PMID 2502400).
  - Glycerate 3-phosphate + ATP => Glycerate 1,3-bisphosphate + ADP; Km(ATP) 0.00118 M, Vmax 0.0017 mol s^-1 g^-1, concentration(Glycerate 3-phosphate) 0.03 M, concentration(ATP) 0 to 0.005 M
Saccharomyces cerevisiae: phosphoglycerate kinase (EC 2.7.2.3), PGK1 (P00560). Source: Site-directed mutagenesis of glutamate-190 in the hinge region of yeast 3-phosphoglycerate kinase: implications for the mechanism of domain movement (PMID 2890374).
  - ATP + Glycerate 3-phosphate => Glycerate 1,3-bisphosphate + ADP; rate law Michaelis-Menten; pH 7.5, 25 °C; Km(ATP) 0.0003 M, concentration(Glycerate 3-phosphate) 0.01 M, concentration(ATP) 3e-05 to 0.003 M, kcat 598 s^-1, kcat/Km(ATP) 2e+06 M^-1 s^-1
  - ATP + Glycerate 3-phosphate => ADP + Glycerate 1,3-bisphosphate; concentration(ATP) 2.5e-05 to 0.0025 M, Km(ATP) 0.00025 M, concentration(Glycerate 3-phosphate) 0.01 M, kcat/Km(ATP) 3.52e+05 M^-1 s^-1, kcat 88 s^-1
  - ATP + Glycerate 3-phosphate => Glycerate 1,3-bisphosphate + ADP; Km(Glycerate 3-phosphate) 0.0011 M, kcat/Km(Glycerate 3-phosphate) 4.9e+04 M^-1 s^-1, concentration(Glycerate 3-phosphate) 0.00011 to 0.011 M, kcat 53.7 s^-1, concentration(ATP) 0.005 M
  - ATP + Glycerate 3-phosphate => ADP + Glycerate 1,3-bisphosphate; rate law Michaelis-Menten; pH 7.5, 25 °C; Km(Glycerate 3-phosphate) 0.0005 M, concentration(ATP) 0.005 M, concentration(Glycerate 3-phosphate) 5e-05 to 0.005 M, kcat/Km(Glycerate 3-phosphate) 1.2e+06 M^-1 s^-1, kcat 606.7 s^-1
Saccharomyces cerevisiae: phosphoglycerate kinase (EC 2.7.2.3), PGK1 (P00560). Source: Site-directed mutagenesis of histidine-388 in the hinge region of yeast 3-phosphoglycerate kinase: effects on catalytic activity and activation by sulfate (PMID 3284579).
  - ATP + Glycerate 3-phosphate => ADP + Glycerate 1,3-bisphosphate; Vmax 0.002 katal g^-1, concentration(ATP) 0.005 M, Km(Glycerate 3-phosphate) 0.00023 M, concentration(Glycerate 3-phosphate) 0 to 0.01 M
  - ATP + Glycerate 3-phosphate => Glycerate 1,3-bisphosphate + ADP; concentration(ATP) 0.005 M, concentration(Glycerate 3-phosphate) 0 to 0.01 M, Vmax 0.0006667 katal g^-1, Km(Glycerate 3-phosphate) 0.00031 M
  - Glycerate 3-phosphate + ATP => Glycerate 1,3-bisphosphate + ADP; rate law Michaelis-Menten; pH 7.5, 25 °C; concentration(Glycerate 3-phosphate) 0 to 0.01 M, concentration(ATP) 0.005 M, Vmax 0.01377 katal g^-1, Km(Glycerate 3-phosphate) 0.0005 M
  - Glycerate 3-phosphate + ATP => ADP + Glycerate 1,3-bisphosphate; rate law Michaelis-Menten; pH 7.5, 25 °C; Vmax 0.01377 katal g^-1, concentration(ATP) 0 to 0.005 M, Km(ATP) 0.0003 M, concentration(Glycerate 3-phosphate) 0.01 M
Saccharomyces cerevisiae: phosphoglycerate kinase (EC 2.7.2.3), PGK1 (P00560). Source: Inhibition of phosphoglycerate kinase by salicylates (PMID 343818).
  - Glycerate 3-phosphate + ATP => ADP + Glycerate 1,3-bisphosphate; inhibited by Salicylate; rate law Parabolic inhibition; pH 7.8, 25 °C; concentration(ATP) 0.001 M, concentration(Glycerate 3-phosphate) 0.002 M, Ki(Salicylate) 0.01 ± 0.001 M, Ki(Salicylate) 0.18 ± 0.08 M, concentration(Salicylate) 0 to 0.0223 M, Km(ATP) 0.0004 M
  - ATP + Glycerate 3-phosphate => ADP + Glycerate 1,3-bisphosphate; inhibited by Iodosalicylate; rate law Parabolic inhibition; pH 7.8, 25 °C; Ki(Iodosalicylate) 0.0006 M, Km(ATP) 0.0004 M, concentration(Glycerate 3-phosphate) 0.002 M, Ki(Iodosalicylate) 0.013 M, concentration(ATP) 0.001 M
  - Glycerate 3-phosphate + ATP => Glycerate 1,3-bisphosphate + ADP; inhibited by Diiodosalicylate; rate law Parabolic inhibition; pH 7.8, 25 °C; concentration(ATP) 0.001 M, Ki(Diiodosalicylate) 0.0007 ± 0.0001 M, concentration(Glycerate 3-phosphate) 0.002 M, Ki(Diiodosalicylate) 6.4e-05 ± 1e-05 M, concentration(Diiodosalicylate) 0 to 0.00028 M, Km(ATP) 0.0004 M
Saccharomyces cerevisiae: phosphoglycerate kinase (EC 2.7.2.3), PGK1 (P00560). Source: Product inhibition studies of yeast phosphoglycerate kinase evaluating properties of multiple substrate binding sites (PMID 375985).
  - ATP + Glycerate 3-phosphate => ADP + Glycerate 1,3-bisphosphate; cofactor Mg2+; rate law Competitive product inhibition; pH 7.8, 25 °C; concentration(ATP) 0.005 M, Ki(Glycerate 1,3-bisphosphate) 3e-06 M, Ki(Glycerate 1,3-bisphosphate) 2e-05 M, concentration(Glycerate 3-phosphate) 0.001 to 0.005 M, concentration(Glycerate 1,3-bisphosphate) 0 to 8.1e-05 M, concentration(Mg2+) 0.01 M
  - ATP + Glycerate 3-phosphate => ADP + Glycerate 1,3-bisphosphate; cofactor Mg2+; rate law Competitive product inhibition; pH 7.8, 25 °C; concentration(Mg2+) 0.005 M, concentration(Glycerate 1,3-bisphosphate) 0 to 5.1e-05 M, concentration(Glycerate 3-phosphate) 0.002 M, Ki(Glycerate 1,3-bisphosphate) 2e-05 M, Ki(Glycerate 1,3-bisphosphate) 3.4e-06 M, concentration(ATP) 0.001 to 0.005 M
  - Glycerate 3-phosphate + ATP => Glycerate 1,3-bisphosphate + ADP; cofactor Mg2+; rate law Competitive product inhibition; pH 7.8, 25 °C; Ki(Glycerate 1,3-bisphosphate) 3e-06 M, concentration(ATP) 0.005 M, Ki(Glycerate 1,3-bisphosphate) 2.1e-05 M, concentration(Mg2+) 0.01 M, concentration(Glycerate 1,3-bisphosphate) 0 to 4.7e-05 M, concentration(Glycerate 3-phosphate) 0.0001 to 0.0005 M
  - Glycerate 3-phosphate + ATP => ADP + Glycerate 1,3-bisphosphate; cofactor Mg2+; rate law Competitive product inhibition; pH 7.8, 25 °C; concentration(Glycerate 3-phosphate) 0.002 M, concentration(Glycerate 1,3-bisphosphate) 0 to 4.7e-05 M, Ki(Glycerate 1,3-bisphosphate) 0 to 1.1e-05 M, concentration(ATP) 0.0001 to 0.001 M, concentration(Mg2+) 0.005 M
Saccharomyces cerevisiae: phosphoglycerate kinase (EC 2.7.2.3), PGK1 (P00560). Source: The inhibition of acetate, pyruvate, and 3-phosphogylcerate kinases by chromium adenosine triphosphate (PMID 4362687).
  - ATP + Glycerate 3-phosphate => ADP + Glycerate 1,3-bisphosphate; rate law Sequential ordered Bi Bi; pH 7, 25 °C; Kd(Glycerate 3-phosphate) 0.00037 ± 5e-05 M, concentration(unknown compound) 0.00067 mg/ml, Km(ATP) 0.00014 ± 1e-05 M, Vmax 0.003333 katal g^-1, concentration(ATP) 5e-05 to 0.002 M, Kd(ATP) 0.0007 ± 0.0001 M, concentration(Glycerate 3-phosphate) 4e-05 to 0.001 M, Km(Glycerate 3-phosphate) 8e-05 ± 1e-05 M
  - Glycerate 3-phosphate + ATP => Glycerate 1,3-bisphosphate + ADP; inhibited by CrATP; rate law Competitive inhibition; pH 7, 25 °C; concentration(Glycerate 3-phosphate) 2e-05 M, concentration(CrATP) 0 to 0.00024 M, Ki(CrATP) 0.0002 ± 1e-05 M, concentration(unknown compound) 0.00067 mg/ml, concentration(ATP) 0.0002 to 0.001 M
Saccharomyces cerevisiae: phosphoglycerate kinase (EC 2.7.2.3), PGK1 (P00560). Source: The interaction of the phosphonate analogue of 3-phospho-D-glycerate with phosphoglycerate kinase (PMID 4463959).
  - ATP + Glycerate 3-phosphate => Glycerate 1,3-bisphosphate + ADP; rate law Michaelis-Menten; pH 6.9, 30 °C; concentration(ATP) 0.002 M, Km(Glycerate 3-phosphate) 0.0001 M, kcat 281 s^-1, concentration(Glycerate 3-phosphate) 5e-05 to 0.003 M
  - ATP + Glycerate 3-phosphate => ADP + Glycerate 1,3-bisphosphate; rate law Michaelis-Menten; pH 8.5, 30 °C; concentration(Glycerate 3-phosphate) 5e-05 to 0.003 M, concentration(ATP) 0.002 M, kcat 215 s^-1, Km(Glycerate 3-phosphate) 0.00019 M
Saccharomyces cerevisiae: phosphoglycerate kinase (EC 2.7.2.3), PGK1 (P00560). Source: Yeast 3-phosphoglycerate kinase. Interaction of enzyme with substrates studied by partial isotopic exchange and difference spectrophotometry (PMID 4583344).
  - Glycerate 3-phosphate + ATP => ADP + Glycerate 1,3-bisphosphate; concentration(Enzyme) 4e-05 M, concentration(ATP) 7.3e-05 M, Kd(ATP) 1.5e-05 M
  - ADP + Glycerate 1,3-bisphosphate => ATP + Glycerate 3-phosphate; Kd(ADP) 0.00025 M, concentration(ADP) 7.3e-05 M, concentration(Enzyme) 4e-05 M
  - ATP + Glycerate 3-phosphate => ADP + Glycerate 1,3-bisphosphate; Kd(Glycerate 3-phosphate) 0.00015 M, concentration(Enzyme) 4.5e-05 M, concentration(Glycerate 3-phosphate) 8.7e-05 M
  - Glycerate 3-phosphate + ATP => Glycerate 1,3-bisphosphate + ADP; rate law Michaelis-Menten; pH 7.2, 25 °C; concentration(ATP) 5e-05 to 0.001 M, concentration(ADP) 0.0005 M, concentration(unknown compound) 0.1188 mg/ml, Km(ATP) 0.0002 M
  - Glycerate 1,3-bisphosphate + ADP => Glycerate 3-phosphate + ATP; rate law Michaelis-Menten; pH 7.2, 25 °C; concentration(ATP) 0.005 M, Km(ADP) 0.00025 M, concentration(unknown compound) 0.1188 mg/ml, concentration(ADP) 5e-05 to 0.001 M, Vmax 3 mol s^-1 g^-1
Saccharomyces cerevisiae: phosphoglycerate kinase (EC 2.7.2.3), PGK1 (P00560). Source: Graphical analyses on binding of ligands to a two-sited system. Theoretical treatments exemplified on yeast phosphoglycerate kinase (PMID 4592987).
  - ATP + Glycerate 3-phosphate => Glycerate 1,3-bisphosphate + ADP; rate law Rapid equilibrium random; recombinant; pH 7.8, 4 °C; Kd(Glycerate 3-phosphate) 0.00082 M, Km(Glycerate 3-phosphate) 0.00077 M
  - Glycerate 3-phosphate + ATP => Glycerate 1,3-bisphosphate + ADP; rate law Rapid equilibrium random; recombinant; pH 7.8, 4 °C; Km(Glycerate 3-phosphate) 0.00062 M
Saccharomyces cerevisiae: phosphoglycerate kinase (EC 2.7.2.3), PGK1 (P00560). Source: Evidence for an essential carboxyl group for yeast phosphoglycerate kinase. Reaction with Woodward`s reagent K (PMID 4606536).
  - Glycerate 3-phosphate + ATP => Glycerate 1,3-bisphosphate + ADP; inhibited by N-ethyl 5-phenylisoxazolium 3'-sulfonate; concentration(N-ethyl 5-phenylisoxazolium 3'-sulfonate) 0.000445 M, concentration(Enzyme) 0.5 mg/ml, rate const. 1.667 s^-1
  - ATP + Glycerate 3-phosphate => Glycerate 1,3-bisphosphate + ADP; inhibited by N-ethyl 5-phenylisoxazolium 3'-sulfonate; concentration(Enzyme) 0.5 mg/ml, rate const. 3.467 s^-1, concentration(N-ethyl 5-phenylisoxazolium 3'-sulfonate) 0.00089 M
  - ATP + Glycerate 3-phosphate => ADP + Glycerate 1,3-bisphosphate; inhibited by N-ethyl 5-phenylisoxazolium 3'-sulfonate; concentration(Enzyme) 0.5 mg/ml, rate const. 4.667 s^-1, concentration(N-ethyl 5-phenylisoxazolium 3'-sulfonate) 0.00178 M
  - ATP + Glycerate 3-phosphate => ADP + Glycerate 1,3-bisphosphate; inhibited by N-ethyl 5-phenylisoxazolium 3'-sulfonate; rate const. 9.833 s^-1, concentration(Enzyme) 0.5 mg/ml, concentration(N-ethyl 5-phenylisoxazolium 3'-sulfonate) 0.00356 M
  - ATP + Glycerate 3-phosphate => ADP + Glycerate 1,3-bisphosphate; inhibited by N-ethyl 5-phenylisoxazolium 3'-sulfonate; rate law Inhibition; pH 6, 5 °C; Ki(N-ethyl 5-phenylisoxazolium 3'-sulfonate) 0.0056 M, concentration(unknown compound) 0.5 mg/ml, concentration(N-ethyl 5-phenylisoxazolium 3'-sulfonate) 0.000445 to 0.00356 M
Saccharomyces cerevisiae: phosphoglycerate kinase (EC 2.7.2.3), PGK1 (P00560). Source: Inhibition of yeast phosphoglycerate kinase by lanthanide-ATP complexes (PMID 4609802).
  - Glycerate 3-phosphate + ATP => Glycerate 1,3-bisphosphate + ADP; pH 7.8, 24.98 °C; specific enz. activity 0.009667 katal g^-1, concentration(Glycerate 3-phosphate) 0.005 M, Km(ATP) 7.3e-05 ± 2e-06 M, concentration(ATP) 0 to 0.001 M, concentration(unknown compound) 0.00025 mg/ml
  - Glycerate 3-phosphate + ATP => ADP + Glycerate 1,3-bisphosphate; pH 7.8, 24.98 °C; concentration(Glycerate 3-phosphate) 0.001 M, Km(ATP) 1.3e-05 ± 1e-06 M, concentration(unknown compound) 0.00025 mg/ml, concentration(ATP) 0 to 0.001 M
  - Glycerate 3-phosphate + ATP => ADP + Glycerate 1,3-bisphosphate; inhibited by Lanthanide; rate law Competitive inhibition; pH 7.8, 24.98 °C; concentration(ATP) 2e-05 to 0.001 M, concentration(Lanthanide) 0 to 0.000167 M, concentration(unknown compound) 0.00025 mg/ml, Ki(Lanthanide) 4e-05 ± 1e-05 M, concentration(Glycerate 3-phosphate) 0.005 M
Saccharomyces cerevisiae: phosphoglycerate kinase (EC 2.7.2.3), PGK1 (P00560). Source: Kinetic studies on the reaction catalyzed by phosphoglycerate kinase. II. The kinetic relationships between 3-phosphoglycerate, MgATP2-and activating metal ion (PMID 6030358).
  - ATP + Glycerate 3-phosphate => ADP + Glycerate 1,3-bisphosphate; rate law Michaelis-Menten; recombinant; pH 7.8, 25 °C; concentration(Glycerate 3-phosphate) 0.000375 to 0.003 M, concentration(ATP) 0.0004 to 0.003 M, Km(ATP) 0.0004 M, concentration(unknown compound) 0.0002 mg/ml
  - Glycerate 3-phosphate + ATP => ADP + Glycerate 1,3-bisphosphate; cofactor Mg2+; rate law Michaelis-Menten; recombinant; pH 7.8, 25 °C; concentration(Mg2+) 0.01 M, concentration(unknown compound) 0.0002 mg/ml, concentration(Glycerate 3-phosphate) 0.000293 to 0.00585 M, Km(ATP) 0.001 M, concentration(ATP) 5e-05 to 0.0005 M
  - Glycerate 3-phosphate + ATP => Glycerate 1,3-bisphosphate + ADP; cofactor Mg2+; rate law Michaelis-Menten; recombinant; pH 7.8, 25 °C; Km(Glycerate 3-phosphate) 0.00123 M, concentration(Mg2+) 0.005 M, concentration(Glycerate 3-phosphate) 0.001 to 0.01 M, concentration(unknown compound) 0.0002 mg/ml, concentration(ATP) 0.0001 to 0.001 M
  - Glycerate 3-phosphate + ATP => ADP + Glycerate 1,3-bisphosphate; cofactor Mg2+; rate law Michaelis-Menten; recombinant; pH 7.8, 25 °C; concentration(Mg2+) 0.0025 to 0.01 M, Km(Glycerate 3-phosphate) 0.00063 M, concentration(unknown compound) 0.0002 mg/ml, concentration(Glycerate 3-phosphate) 0 to 0.001 M, concentration(ATP) 0.001 M
  - ATP + Glycerate 3-phosphate => Glycerate 1,3-bisphosphate + ADP; cofactor Mg2+; rate law Michaelis-Menten; recombinant; pH 7.8, 25 °C; concentration(Glycerate 3-phosphate) 0 to 0.005 M, concentration(ATP) 0.001 M, concentration(Mg2+) 0.0025 to 0.01 M, concentration(unknown compound) 0.0002 mg/ml, Km(Glycerate 3-phosphate) 0.00127 M
Saccharomyces cerevisiae: phosphoglycerate kinase (EC 2.7.2.3), PGK1 (P00560). Source: Reactivity and metal-dependent stereospecificity of the phosphorothioate analogs of ADP and ATP and reactivity of Cr(III)ATP in the 3-phosphoglycerate kinase reaction. Structure of the metal nucleotide substrates (PMID 7045111).
  - ATP + Glycerate 3-phosphate => ADP + Glycerate 1,3-bisphosphate; cofactor Mg2+; pH 7.6; concentration(Glycerate 3-phosphate) 0.01 M, Vmax 0.0101 mol s^-1 g^-1, Km(ATP) 0.00019 M, concentration(ATP) 5e-05 to 0.001 M
  - ATP + Glycerate 3-phosphate => ADP + Glycerate 1,3-bisphosphate; cofactor Mg2+; pH 7.6; Km(ATP) 0.000215 M, concentration(Glycerate 3-phosphate) 0.01 M, Vmax 0.006583 mol s^-1 g^-1, concentration(ATP) 5e-05 to 0.001 M
  - ATP + Glycerate 3-phosphate => ADP + Glycerate 1,3-bisphosphate; cofactor Zn2+; pH 7.6; Vmax 0.00595 mol s^-1 g^-1, concentration(Glycerate 3-phosphate) 0.01 M, Km(ATP) 0.000232 M, concentration(ATP) 5e-05 to 0.001 M
  - Glycerate 3-phosphate + ATP => Glycerate 1,3-bisphosphate + ADP; cofactor Zn2+; pH 7.6; Vmax 0.004667 mol s^-1 g^-1, Km(ATP) 0.00028 M, concentration(Glycerate 3-phosphate) 0.01 M, concentration(ATP) 5e-05 to 0.001 M
  - Glycerate 3-phosphate + ATP => Glycerate 1,3-bisphosphate + ADP; inhibited by (R)-ATP-beta-S; cofactor Mg2+; rate law Inhibition; pH 7.6; concentration(Glycerate 3-phosphate) 0.01 M, Ki((R)-ATP-beta-S) 0.0014 M
Saccharomyces cerevisiae: phosphoglycerate kinase (EC 2.7.2.3), PGK1 (P00560). Source: Transient and equilibrium kinetic studies on yeast 3-phosphoglycerate kinase. Evidence that an intermediate containing 1,3-bisphosphoglycerate accumulates in the steady state (PMID 7827041).
  - ATP + Glycerate 3-phosphate => ADP + Glycerate 1,3-bisphosphate; pH 7.5, 25 °C; kcat 27.5 ± 1 s^-1, Km(Glycerate 3-phosphate) 0.000215 ± 3e-05 M, concentration(ATP) 0.005 M, kcat/Km(Glycerate 3-phosphate) 1.3e+05 ± 2e+04 M^-1 s^-1
  - ATP + Glycerate 3-phosphate => Glycerate 1,3-bisphosphate + ADP; pH 7.5, 25 °C; Km(ATP) 0.000115 ± 3e-05 M, kcat/Km(ATP) 2.3e+05 ± 1e+05 M^-1 s^-1, kcat 27 ± 4 s^-1, concentration(Glycerate 3-phosphate) 0.005 M
  - Glycerate 3-phosphate + ATP => Glycerate 1,3-bisphosphate + ADP; pH 7.5, 4 °C; concentration(Glycerate 3-phosphate) 0.005 M, Km(ATP) 0.00011 ± 2e-05 M, kcat 9.4 ± 0.7 s^-1, kcat/Km(ATP) 9e+04 ± 2e+04 M^-1 s^-1
  - ATP + Glycerate 3-phosphate => Glycerate 1,3-bisphosphate + ADP; pH 7.5, 25 °C; Km(ATP) 0.000125 ± 1.5e-05 M, kcat 195 ± 5 s^-1, concentration(Glycerate 3-phosphate) 0.005 M, kcat/Km(ATP) 1.6e+06 ± 2e+05 M^-1 s^-1
Saccharomyces cerevisiae: phosphoglycerate kinase (EC 2.7.2.3), PGK1 (P00560). Source: Mg2+ affects the binding of ADP but not ATP to 3-phosphoglycerate kinase. Correlation between equilibrium dialysis binding and enzyme kinetic data (PMID 8343139).
  - ATP + Glycerate 3-phosphate => ADP + Glycerate 1,3-bisphosphate; cofactor Mg2+; concentration(Enzyme) 0.0005 to 0.002 M, concentration(ADP) 0.0005 to 0.002 M, Kd(ADP) 5.1e-05 ± 1e-05 M, concentration(Mg2+) 0.005 M
  - ATP + Glycerate 3-phosphate => ADP + Glycerate 1,3-bisphosphate; cofactor Mg2+; Kd(ATP) 0.00019 ± 3e-05 M, concentration(Mg2+) 0.005 M, concentration(ATP) 0.0005 to 0.002 M, concentration(Enzyme) 0.0005 to 0.002 M
  - Glycerate 3-phosphate + ATP => Glycerate 1,3-bisphosphate + ADP; cofactor Mg2+; Kd(ADP) 0.00018 ± 4e-05 M, concentration(Mg2+) 0 M, concentration(ADP) 0.0005 to 0.002 M, concentration(Enzyme) 0.0005 to 0.002 M
  - Glycerate 3-phosphate + ATP => ADP + Glycerate 1,3-bisphosphate; cofactor Mg2+; concentration(ATP) 0.0005 to 0.002 M, Kd(ATP) 0.00017 ± 3e-05 M, concentration(Mg2+) 0.005 M, concentration(Enzyme) 0.0005 to 0.002 M
Spinacia oleracea: phosphoglycerate kinase (EC 2.7.2.3). Source: Isolation and characterization of the cytosolic and chloroplastic 3-phosphoglycerate kinase from spinach leaves (PMID 16667463).
  - Glycerate 3-phosphate + ATP => Glycerate 1,3-bisphosphate + ADP; tissue leaf; rate law Biphasic; pH 7, 22 °C; Km(Glycerate 3-phosphate) 0.00028 M, Km(ATP) 0.00146 M, concentration(Glycerate 3-phosphate) 0 to 0.01 M, concentration(ATP) 0 to 0.004 M, Km(ATP) 0.00024 M, Km(Glycerate 3-phosphate) 0.00122 M
  - Glycerate 3-phosphate + ATP => Glycerate 1,3-bisphosphate + ADP; tissue leaf; rate law Biphasic; pH 7, 22 °C; concentration(ATP) 0 to 0.004 M, Km(Glycerate 3-phosphate) 0.00026 M, concentration(Sodium sulfate) 0.005 M, Km(Glycerate 3-phosphate) 0.00136 M, concentration(Glycerate 3-phosphate) 0 to 0.01 M
  - Glycerate 3-phosphate + ATP => ADP + Glycerate 1,3-bisphosphate; tissue leaf; rate law Biphasic; pH 7, 22 °C; concentration(Sodium sulfate) 0.01 M, concentration(Glycerate 3-phosphate) 0 to 0.01 M, concentration(ATP) 0 to 0.004 M, Km(Glycerate 3-phosphate) 0.00024 M, Km(Glycerate 3-phosphate) 0.00108 M
  - Glycerate 3-phosphate + ATP => ADP + Glycerate 1,3-bisphosphate; tissue leaf; rate law Biphasic; pH 7, 22 °C; Km(Glycerate 3-phosphate) 0.00035 M, concentration(Glycerate 3-phosphate) 0 to 0.01 M, concentration(ATP) 0 to 0.004 M, concentration(Sodium sulfate) 0.02 M, Km(Glycerate 3-phosphate) 0.00098 M
  - ATP + Glycerate 3-phosphate => ADP + Glycerate 1,3-bisphosphate; tissue leaf; rate law Biphasic; pH 7, 22 °C; concentration(Sodium sulfate) 0.04 M, Km(Glycerate 3-phosphate) 0.00092 M, Km(Glycerate 3-phosphate) 0.00043 M, concentration(Glycerate 3-phosphate) 0 to 0.01 M, concentration(ATP) 0 to 0.004 M
  - Glycerate 3-phosphate + ATP => Glycerate 1,3-bisphosphate + ADP; tissue leaf; pH 7, 22 °C; concentration(Glycerate 3-phosphate) 0 to 0.01 M, Km(ATP) 0.00044 M, Km(ATP) 0.00037 M, concentration(ATP) 0 to 0.004 M, Km(ATP) 0.00034 M, Km(ATP) 0.00038 M
Spinacia oleracea: phosphoglycerate kinase (EC 2.7.2.3), P29409. Source: Isolation and characterization of the cytosolic and chloroplastic 3-phosphoglycerate kinase from spinach leaves (PMID 16667463).
  - ATP + Glycerate 3-phosphate => Glycerate 1,3-bisphosphate + ADP; tissue leaf; rate law Biphasic; pH 7, 22 °C; Km(Glycerate 3-phosphate) 0.00172 M, Km(ATP) 0.00129 M, concentration(ATP) 0 to 0.004 M, Km(ATP) 0.00039 M, concentration(Glycerate 3-phosphate) 0 to 0.01 M, Km(Glycerate 3-phosphate) 0.00034 M
  - ATP + Glycerate 3-phosphate => Glycerate 1,3-bisphosphate + ADP; tissue leaf; rate law Biphasic; pH 7, 22 °C; concentration(Sodium sulfate) 0.005 M, concentration(ATP) 0 to 0.004 M, Km(Glycerate 3-phosphate) 0.00153 M, concentration(Glycerate 3-phosphate) 0 to 0.01 M, Km(Glycerate 3-phosphate) 0.00034 M
  - ATP + Glycerate 3-phosphate => Glycerate 1,3-bisphosphate + ADP; tissue leaf; rate law Biphasic; pH 7, 22 °C; Km(Glycerate 3-phosphate) 0.00033 M, concentration(Glycerate 3-phosphate) 0 to 0.01 M, concentration(ATP) 0 to 0.004 M, concentration(Sodium sulfate) 0.01 M, Km(Glycerate 3-phosphate) 0.00138 M
  - ATP + Glycerate 3-phosphate => ADP + Glycerate 1,3-bisphosphate; tissue leaf; rate law Biphasic; pH 7, 22 °C; concentration(Glycerate 3-phosphate) 0 to 0.01 M, concentration(ATP) 0 to 0.004 M, Km(Glycerate 3-phosphate) 0.00034 M, concentration(Sodium sulfate) 0.02 M, Km(Glycerate 3-phosphate) 0.00175 M
  - ATP + Glycerate 3-phosphate => ADP + Glycerate 1,3-bisphosphate; tissue leaf; rate law Biphasic; pH 7, 22 °C; concentration(ATP) 0 to 0.004 M, concentration(Sodium sulfate) 0.04 M, Km(Glycerate 3-phosphate) 0.0019 M, concentration(Glycerate 3-phosphate) 0 to 0.01 M, Km(Glycerate 3-phosphate) 0.0005 M
  - ATP + Glycerate 3-phosphate => Glycerate 1,3-bisphosphate + ADP; tissue leaf; pH 7, 22 °C; Km(ATP) 0.00043 M, Km(ATP) 0.00044 M, Km(ATP) 0.00047 M, concentration(ATP) 0 to 0.004 M, Km(ATP) 0.0005 M, concentration(Glycerate 3-phosphate) 0 to 0.01 M
Sus scrofa: phosphoglycerate kinase (EC 2.7.2.3).
  - ATP + Glycerate 3-phosphate => ADP + Glycerate 1,3-bisphosphate; rate law Michaelis-Menten; recombinant; pH 8.5, 20 °C; concentration(Glycerate 3-phosphate) 0.00042 M, concentration(unknown compound) 2e-09 to 5e-09 M, concentration(ATP) 6e-05 to 0.001 M, Km(ATP) 0.0008 M
  - ATP + Glycerate 3-phosphate => Glycerate 1,3-bisphosphate + ADP; rate law Competitive inhibition; recombinant; pH 8.5, 20 °C; Ki(2-Hydroxy-3-phosphonopropionate) 0.017 ± 0.005 M, concentration(unknown compound) 2e-09 to 5e-09 M, concentration(2-Hydroxy-3-phosphonopropionate) 0 to 0.05 M, concentration(ATP) 0.0025 M, concentration(Glycerate 3-phosphate) 6e-05 to 0.002 M
  - Glycerate 3-phosphate + ATP => Glycerate 1,3-bisphosphate + ADP; rate law Michaelis-Menten; recombinant; pH 7.5, 20 °C; Km(ATP) 0.00055 ± 0.0001 M, concentration(Glycerate 3-phosphate) 0.00063 M, concentration(ATP) 0.00016 to 0.01 M, concentration(unknown compound) 2e-09 to 5e-09 M
  - Glycerate 3-phosphate + ATP => Glycerate 1,3-bisphosphate + ADP; rate law Competitive inhibition; recombinant; pH 7.5, 20 °C; concentration(Glycerol 3-phosphate) 0 to 0.005 M, concentration(Glycerate 3-phosphate) 0.00016 to 0.01 M, Ki(Glycerol 3-phosphate) 0.0007 ± 0.02 M, concentration(ATP) 0.005 M, concentration(unknown compound) 2e-09 to 5e-09 M
  - Glycerate 3-phosphate + ATP => Glycerate 1,3-bisphosphate + ADP; rate law Inhibition; recombinant; pH 7.5, 20 °C; concentration(Glycerate 3-phosphate) 0.005 M, Ki(beta,gamma-Methylene ATP) 0.00121 ± 0.00024 M, Activation constant(ATP) 0.004 ± 0.0013 M, concentration(unknown compound) 7e-09 M, concentration(beta,gamma-Methylene ATP) 0.0015 M, Kd(ATP) 0.000106 ± 5.4e-05 M, concentration(ATP) 0 to 0.003 M, Kd(ATP) 0.0063 ± 0.0028 M
  - Glycerate 3-phosphate + ATP => ADP + Glycerate 1,3-bisphosphate; rate law Inhibition; recombinant; pH 7.5, 20 °C; concentration(unknown compound) 7e-09 M, Activation constant(ATP) 0.004 ± 0.0013 M, Kd(ATP) 0.000106 ± 5.4e-05 M, Ki(AMP-PNP) 0.00058 ± 0.00028 M, concentration(ATP) 0 to 0.003 M, concentration(Glycerate 3-phosphate) 0.005 M, Kd(ATP) 0.0063 ± 0.0028 M, concentration(AMP-PNP) 0.0015 M
  - Glycerate 3-phosphate + ATP => Glycerate 1,3-bisphosphate + ADP; rate law Product inhibition; recombinant; pH 7.5, 20 °C; Kd(ATP) 0.0063 ± 0.0028 M, Kd(ATP) 0.000106 ± 5.4e-05 M, concentration(Glycerate 3-phosphate) 0.005 M, Activation constant(ATP) 0.004 ± 0.0013 M, concentration(unknown compound) 7e-09 M, concentration(ADP) 0.00094 M, Ki(ADP) 3.9e-05 ± 1.2e-05 M, concentration(ATP) 0 to 0.003 M
  - ATP + Glycerate 3-phosphate => Glycerate 1,3-bisphosphate + ADP; rate law Inhibition; recombinant; pH 8.5, 20 °C; Kd(ATP) 0.000106 ± 5.4e-05 M, Ki(beta,gamma-Methylene ATP) 0.00059 ± 0.00023 M, Kd(ATP) 0.0063 ± 0.0028 M, concentration(ATP) 0 to 0.003 M, concentration(beta,gamma-Methylene ATP) 0.0015 M, concentration(Glycerate 3-phosphate) 0.005 M, Activation constant(ATP) 0.004 ± 0.0013 M, concentration(unknown compound) 7e-09 M
  - ATP + Glycerate 3-phosphate => ADP + Glycerate 1,3-bisphosphate; rate law Inhibition; recombinant; pH 8.5, 20 °C; concentration(AMP-PNP) 0.0015 M, concentration(Glycerate 3-phosphate) 0.005 M, concentration(unknown compound) 7e-09 M, concentration(ATP) 0 to 0.003 M, Activation constant(ATP) 0.004 ± 0.0013 M, Kd(ATP) 0.000106 ± 5.4e-05 M, Ki(AMP-PNP) 0.00059 ± 0.00023 M, Kd(ATP) 0.0063 ± 0.0028 M
Sus scrofa: phosphoglycerate kinase (EC 2.7.2.3), PGK1 (Q7SIB7). Source: Modelling of substrate binding to 3-phosphoglycerate kinase with analogues of 3-phosphoglycerate (PMID 2269289).
  - ATP + Glycerate 3-phosphate => Glycerate 1,3-bisphosphate + ADP; tissue muscle; rate law Michaelis-Menten; recombinant; pH 8.5, 20 °C; concentration(ATP) 0.0025 M, concentration(unknown compound) 2e-09 to 5e-09 M, Km(Glycerate 3-phosphate) 0.00055 M, concentration(Glycerate 3-phosphate) 6e-05 to 0.002 M
  - Glycerate 3-phosphate + ATP => ADP + Glycerate 1,3-bisphosphate; tissue muscle; inhibited by 2-Hydroxy-3-phosphonopropionate; rate law Competitive inhibition; recombinant; pH 8.5, 20 °C; concentration(Glycerate 3-phosphate) 0.00042 M, concentration(unknown compound) 2e-09 to 5e-09 M, concentration(2-Hydroxy-3-phosphonopropionate) 0 to 0.05 M, concentration(ATP) 6e-05 to 0.001 M, Ki(2-Hydroxy-3-phosphonopropionate) 0.017 ± 0.005 M
  - ATP + Glycerate 3-phosphate => Glycerate 1,3-bisphosphate + ADP; tissue muscle; inhibited by 2-Hydroxy-3-arsonopropionate; rate law Competitive inhibition; recombinant; pH 8.5, 20 °C; concentration(ATP) 0.0025 M, concentration(2-Hydroxy-3-arsonopropionate) 0 to 0.1 M, concentration(Glycerate 3-phosphate) 2.1e-05 to 8.5e-05 M, concentration(unknown compound) 2e-09 to 5e-09 M, Ki(2-Hydroxy-3-arsonopropionate) 0.03 ± 0.007 M
Sus scrofa: phosphoglycerate kinase (EC 2.7.2.3), PGK1 (Q7SIB7). Source: The phosphate group of 3-phosphoglycerate accounts for conformational changes occurring on binding to 3-phosphoglycerate kinase. Enzyme inhibition and thiol reactivity studies (PMID 3948871).
  - Glycerate 3-phosphate + ATP => Glycerate 1,3-bisphosphate + ADP; tissue muscle; rate law Michaelis-Menten; recombinant; pH 7.5, 20 °C; concentration(ATP) 0.005 M, concentration(Glycerate 3-phosphate) 0.00016 to 0.01 M, concentration(unknown compound) 2e-09 to 5e-09 M, Km(Glycerate 3-phosphate) 0.0004 ± 0.0001 M
  - Glycerate 3-phosphate + ATP => ADP + Glycerate 1,3-bisphosphate; tissue muscle; inhibited by sn-Glycerol 1-phosphate; rate law Competitive inhibition; recombinant; pH 7.5, 20 °C; concentration(Glycerate 3-phosphate) 0.00016 to 0.01 M, concentration(ATP) 0.005 M, concentration(unknown compound) 2e-09 to 5e-09 M, Ki(sn-Glycerol 1-phosphate) 0.00035 ± 0.0001 M
  - Glycerate 3-phosphate + ATP => ADP + Glycerate 1,3-bisphosphate; tissue muscle; inhibited by 2-Phosphoglycolate; rate law Competitive inhibition; recombinant; pH 7.5, 20 °C; concentration(ATP) 0.005 M, concentration(unknown compound) 2e-09 to 5e-09 M, concentration(Glycerate 3-phosphate) 0.00016 to 0.01 M, Ki(2-Phosphoglycolate) 0.0041 ± 0.001 M
  - Glycerate 3-phosphate + ATP => ADP + Glycerate 1,3-bisphosphate; tissue muscle; inhibited by Malonate; rate law Competitive inhibition; recombinant; pH 7.5, 20 °C; concentration(ATP) 0.005 M, Ki(Malonate) 0.035 ± 0.008 M, concentration(Glycerate 3-phosphate) 0.00016 to 0.01 M, concentration(unknown compound) 2e-09 to 5e-09 M
  - Glycerate 3-phosphate + ATP => ADP + Glycerate 1,3-bisphosphate; tissue muscle; inhibited by 2-Phosphoglycolate; rate law Competitive inhibition; recombinant; pH 7.5, 20 °C; concentration(Glycerate 3-phosphate) 0.00063 M, Ki(2-Phosphoglycolate) 0.0043 ± 0.001 M, concentration(unknown compound) 2e-09 to 5e-09 M, concentration(ATP) 0.00016 to 0.01 M
  - ATP + Glycerate 3-phosphate => ADP + Glycerate 1,3-bisphosphate; tissue muscle; inhibited by Malonate; rate law Competitive inhibition; recombinant; pH 7.5, 20 °C; concentration(ATP) 0.00016 to 0.01 M, concentration(Glycerate 3-phosphate) 0.00063 M, Ki(Malonate) 0.039 ± 0.008 M, concentration(unknown compound) 2e-09 to 5e-09 M
  - ATP + Glycerate 3-phosphate => Glycerate 1,3-bisphosphate + ADP; tissue muscle; inhibited by Adenine; rate law Competitive inhibition; recombinant; pH 7.5, 20 °C; concentration(ATP) 0.00016 to 0.01 M, concentration(Glycerate 3-phosphate) 0.00063 M, Ki(Adenine) 0.0025 ± 0.0005 M, concentration(unknown compound) 2e-09 to 5e-09 M
Sus scrofa: phosphoglycerate kinase (EC 2.7.2.3), PGK1 (Q7SIB7). Source: Adenine nucleotides affect the binding of 3-phosphoglycerate to pig muscle 3-phosphoglycerate kinase (PMID 6607835).
  - ATP + Glycerate 3-phosphate => ADP + Glycerate 1,3-bisphosphate; tissue muscle; rate law Michaelis-Menten; pH 7.5, 20 °C; Km(ATP) 0.0006 ± 0.0001 M, concentration(unknown compound) 2e-09 M, concentration(ATP) 0 to 0.005 M, concentration(Glycerate 3-phosphate) 0.00016 to 0.009 M
  - ATP + Glycerate 3-phosphate => ADP + Glycerate 1,3-bisphosphate; tissue muscle; rate law Michaelis-Menten; pH 7.5, 20 °C; Km(Glycerate 3-phosphate) 0.00038 ± 0.0001 M, concentration(unknown compound) 2e-09 M, concentration(ATP) 7.2e-05 to 0.00435 M, concentration(Glycerate 3-phosphate) 0 to 0.005 M
  - ATP + Glycerate 3-phosphate => ADP + Glycerate 1,3-bisphosphate; tissue muscle; rate law Competitive inhibition; pH 7.5, 20 °C; concentration(unknown compound) 2e-09 M, Ki(ADP) 0.00066 M, concentration(ATP) 7.2e-05 to 0.00094 M, concentration(ADP) 0 to 0.005 M, concentration(Glycerate 3-phosphate) 0.005 M
  - Glycerate 3-phosphate + ATP => ADP + Glycerate 1,3-bisphosphate; tissue muscle; inhibited by AMP; rate law Competitive inhibition; pH 7.5, 20 °C; concentration(unknown compound) 2e-09 M, concentration(ATP) 7.2e-05 to 0.00094 M, Ki(AMP) 0.0008 M, concentration(Glycerate 3-phosphate) 0.005 M, concentration(AMP) 0 to 0.005 M
  - ATP + Glycerate 3-phosphate => ADP + Glycerate 1,3-bisphosphate; tissue muscle; inhibited by Adenosine; rate law Competitive inhibition; pH 7.5, 20 °C; Ki(Adenosine) 0.0017 M, concentration(ATP) 7.2e-05 to 0.00094 M, concentration(unknown compound) 2e-09 M, concentration(Adenosine) 0 to 0.005 M, concentration(Glycerate 3-phosphate) 0.005 M
Sus scrofa: phosphoglycerate kinase (EC 2.7.2.3), PGK1 (Q7SIB7). Source: Mg2+ affects the binding of ADP but not ATP to 3-phosphoglycerate kinase. Correlation between equilibrium dialysis binding and enzyme kinetic data (PMID 8343139).
  - Glycerate 1,3-bisphosphate + ADP => ATP + Glycerate 3-phosphate; tissue muscle; cofactor Mg2+; pH 7.5, 20 °C; concentration(Mg2+) 0.01 M, concentration(ADP) 0 to 0.002 M, Km(ADP) 0.00018 ± 5e-05 M, concentration(unknown compound) 4e-10 M, concentration(Glycerate 1,3-bisphosphate) 5e-05 to 0.00016 M
  - Glycerate 3-phosphate + ATP => ADP + Glycerate 1,3-bisphosphate; tissue muscle; cofactor Mg2+; rate law Competitive inhibition; pH 7.5, 20 °C; Ki(ADP) 4.2e-05 ± 1.5e-05 M, concentration(Glycerate 3-phosphate) 0.0014 M, concentration(Mg2+) 0.01 M, concentration(ADP) 0 to 0.0005 M, concentration(ATP) 8e-05 to 0.01 M, concentration(unknown compound) 5e-09 M
  - Glycerate 3-phosphate + ATP => ADP + Glycerate 1,3-bisphosphate; tissue muscle; rate law Competitive inhibition; pH 7.5, 20 °C; concentration(ATP) 8e-05 to 0.01 M, concentration(unknown compound) 5e-09 M, concentration(Glycerate 3-phosphate) 0.0014 M, Ki(ADP) 0.00022 ± 3e-05 M, concentration(ADP) 0 to 0.0005 M
  - ATP + Glycerate 3-phosphate => ADP + Glycerate 1,3-bisphosphate; tissue muscle; cofactor Mg2+; rate law Competitive inhibition; pH 7.5, 20 °C; concentration(ATP) 0.00125 M, Ki(ADP) 5e-05 ± 1.5e-05 M, concentration(Glycerate 3-phosphate) 8e-05 to 0.01 M, concentration(unknown compound) 5e-09 M, concentration(ADP) 0 to 0.0005 M, concentration(Mg2+) 0.01 M
  - ATP + Glycerate 3-phosphate => Glycerate 1,3-bisphosphate + ADP; tissue muscle; rate law Competitive inhibition; pH 7.5, 20 °C; concentration(ADP) 0 to 0.0005 M, concentration(unknown compound) 5e-09 M, Ki(ADP) 0.00021 ± 3e-05 M, concentration(ATP) 0.00125 M, concentration(Glycerate 3-phosphate) 8e-05 to 0.01 M
  - ATP + Glycerate 3-phosphate => ADP + Glycerate 1,3-bisphosphate; tissue muscle; cofactor Mg2+; Kd(ADP) 6e-05 ± 1e-05 M, concentration(ATP) 0 to 0.002 M, concentration(Mg2+) 0.005 M, concentration(Enzyme) 0.0005 to 0.002 M
  - Glycerate 3-phosphate + ATP => ADP + Glycerate 1,3-bisphosphate; tissue muscle; cofactor Mg2+; concentration(Enzyme) 0.0005 to 0.002 M, concentration(ATP) 0 to 0.002 M, concentration(Mg2+) 0.005 M, Kd(ATP) 0.00023 ± 3e-05 M
  - ATP + Glycerate 3-phosphate => ADP + Glycerate 1,3-bisphosphate; tissue muscle; cofactor Mg2+; concentration(Mg2+) 0 M, Kd(ADP) 0.00027 ± 4e-05 M, concentration(ATP) 0 to 0.002 M, concentration(Enzyme) 0.0005 to 0.002 M
  - Glycerate 3-phosphate + ATP => ADP + Glycerate 1,3-bisphosphate; tissue muscle; cofactor Mg2+; Kd(ATP) 0.00021 ± 3e-05 M, concentration(Enzyme) 0.0005 to 0.002 M, concentration(ATP) 0 to 0.002 M, concentration(Mg2+) 0.005 M
Thermoanaerobacterium sp.: phosphoglycerate kinase (EC 2.7.2.3).
  - Glycerate 3-phosphate + ATP => Glycerate 1,3-bisphosphate + ADP; rate law Michaelis-Menten; pH 6.5, 25 °C; concentration(Glycerate 3-phosphate) 0.005 M, kcat 1500 s^-1
Trypanosoma brucei: phosphoglycerate kinase (EC 2.7.2.3).
  - Glycerate 3-phosphate + ATP => ADP + Glycerate 1,3-bisphosphate; rate law Random Bi Bi; pH 7.6, 25 °C; Km(ATP) 0.00068 ± 0.00024 M, Km(ATP) 0.00029 ± 0.00015 M, Km(Glycerate 3-phosphate) 0.00374 ± 0.00043 M, Km(Glycerate 3-phosphate) 0.00162 ± 0.0011 M